Dexamethasone (part 14 of 41)
Homo sapiens, Comparative Toxicogenomics Database, MeSH D003907

- [INS protein co-treated with Dexamethasone co-treated with 1-Methyl-3-isobutylxanthine co-treated with Indomethacin co-treated with bisphenol F] results in decreased expression of GAK mRNA (PMID 28628672)
- [INS protein co-treated with Dexamethasone co-treated with 1-Methyl-3-isobutylxanthine co-treated with Indomethacin co-treated with bisphenol S] results in decreased expression of GAK mRNA (PMID 28628672)
- [INS protein co-treated with Dexamethasone co-treated with 1-Methyl-3-isobutylxanthine co-treated with Indomethacin co-treated with bisphenol F] results in decreased expression of GALNT11 mRNA (PMID 28628672)
- [INS protein co-treated with Dexamethasone co-treated with 1-Methyl-3-isobutylxanthine co-treated with Indomethacin co-treated with bisphenol F] results in increased expression of GALNT12 mRNA (PMID 28628672)
- [INS protein co-treated with Dexamethasone co-treated with 1-Methyl-3-isobutylxanthine co-treated with Indomethacin] results in increased expression of GALNT15 mRNA (PMID 28628672)
- [INS protein co-treated with Dexamethasone co-treated with 1-Methyl-3-isobutylxanthine co-treated with Indomethacin co-treated with bisphenol F] results in decreased expression of GALNT16 mRNA (PMID 28628672)
- [INS protein co-treated with Dexamethasone co-treated with 1-Methyl-3-isobutylxanthine co-treated with Indomethacin co-treated with bisphenol A] results in decreased expression of GAPDH mRNA (PMID 28628672)
- [INS protein co-treated with Dexamethasone co-treated with 1-Methyl-3-isobutylxanthine co-treated with Indomethacin co-treated with bisphenol F] results in decreased expression of GAPDH mRNA (PMID 28628672)
- [INS protein co-treated with Dexamethasone co-treated with 1-Methyl-3-isobutylxanthine co-treated with Indomethacin co-treated with bisphenol F] results in decreased expression of GART mRNA (PMID 28628672)
- [INS protein co-treated with Dexamethasone co-treated with 1-Methyl-3-isobutylxanthine co-treated with Indomethacin co-treated with bisphenol F] affects the expression of GAS6 mRNA (PMID 28628672)
- [INS protein co-treated with Dexamethasone co-treated with 1-Methyl-3-isobutylxanthine co-treated with Indomethacin co-treated with bisphenol F] results in decreased expression of GBA2 mRNA (PMID 28628672)
- [INS protein co-treated with Dexamethasone co-treated with 1-Methyl-3-isobutylxanthine co-treated with Indomethacin co-treated with bisphenol A] results in increased expression of GBP6 mRNA (PMID 28628672)
- [INS protein co-treated with Dexamethasone co-treated with 1-Methyl-3-isobutylxanthine co-treated with Indomethacin co-treated with bisphenol F] results in increased expression of GBP6 mRNA (PMID 28628672)
- [INS protein co-treated with Dexamethasone co-treated with 1-Methyl-3-isobutylxanthine co-treated with Indomethacin co-treated with bisphenol A] results in increased expression of GCOM1 mRNA (PMID 28628672)
- [INS protein co-treated with Dexamethasone co-treated with 1-Methyl-3-isobutylxanthine co-treated with Indomethacin co-treated with bisphenol F] results in increased expression of GCOM1 mRNA (PMID 28628672)
- [INS protein co-treated with Dexamethasone co-treated with 1-Methyl-3-isobutylxanthine co-treated with Indomethacin co-treated with bisphenol S] results in increased expression of GDF15 mRNA (PMID 28628672)
- [INS protein co-treated with Dexamethasone co-treated with 1-Methyl-3-isobutylxanthine co-treated with Indomethacin] results in decreased expression of GDF15 mRNA (PMID 28628672)
- [INS protein co-treated with Dexamethasone co-treated with 1-Methyl-3-isobutylxanthine co-treated with Indomethacin co-treated with bisphenol A] results in increased expression of GEM mRNA (PMID 28628672)
- [INS protein co-treated with Dexamethasone co-treated with 1-Methyl-3-isobutylxanthine co-treated with Indomethacin co-treated with bisphenol F] results in increased expression of GEM mRNA (PMID 28628672)
- [INS protein co-treated with Dexamethasone co-treated with 1-Methyl-3-isobutylxanthine co-treated with Indomethacin co-treated with bisphenol S] results in increased expression of GEM mRNA (PMID 28628672)
- [INS protein co-treated with Dexamethasone co-treated with 1-Methyl-3-isobutylxanthine co-treated with Indomethacin co-treated with bisphenol F] results in decreased expression of GEMIN5 mRNA (PMID 28628672)
- [INS protein co-treated with Dexamethasone co-treated with 1-Methyl-3-isobutylxanthine co-treated with Indomethacin co-treated with bisphenol S] results in decreased expression of GEMIN5 mRNA (PMID 28628672)
- [INS protein co-treated with Dexamethasone co-treated with 1-Methyl-3-isobutylxanthine co-treated with Indomethacin co-treated with bisphenol A] results in increased expression of GEMIN8 mRNA (PMID 28628672)
- [INS protein co-treated with Dexamethasone co-treated with 1-Methyl-3-isobutylxanthine co-treated with Indomethacin co-treated with bisphenol S] results in increased expression of GEMIN8 mRNA (PMID 28628672)
- [INS protein co-treated with Dexamethasone co-treated with 1-Methyl-3-isobutylxanthine co-treated with Indomethacin co-treated with bisphenol A] results in increased expression of GET1 mRNA (PMID 28628672)
- [INS protein co-treated with Dexamethasone co-treated with 1-Methyl-3-isobutylxanthine co-treated with Indomethacin co-treated with bisphenol F] results in decreased expression of GFOD1 mRNA (PMID 28628672)
- [INS protein co-treated with Dexamethasone co-treated with 1-Methyl-3-isobutylxanthine co-treated with Indomethacin co-treated with bisphenol F] results in decreased expression of GFPT2 mRNA (PMID 28628672)
- [INS protein co-treated with Dexamethasone co-treated with 1-Methyl-3-isobutylxanthine co-treated with Indomethacin co-treated with bisphenol S] results in decreased expression of GFPT2 mRNA (PMID 28628672)
- [INS protein co-treated with Dexamethasone co-treated with 1-Methyl-3-isobutylxanthine co-treated with Indomethacin co-treated with bisphenol S] results in decreased expression of GGA1 mRNA (PMID 28628672)
- [INS protein co-treated with Dexamethasone co-treated with 1-Methyl-3-isobutylxanthine co-treated with Indomethacin co-treated with bisphenol F] results in decreased expression of GGACT mRNA (PMID 28628672)
- [INS protein co-treated with Dexamethasone co-treated with 1-Methyl-3-isobutylxanthine co-treated with Indomethacin co-treated with bisphenol A] results in increased expression of GGT7 mRNA (PMID 28628672)
- [INS protein co-treated with Dexamethasone co-treated with 1-Methyl-3-isobutylxanthine co-treated with Indomethacin co-treated with bisphenol S] results in decreased expression of GGT7 mRNA (PMID 28628672)
- [INS protein co-treated with Dexamethasone co-treated with 1-Methyl-3-isobutylxanthine co-treated with Indomethacin co-treated with bisphenol A] results in increased expression of GHDC mRNA (PMID 28628672)
- [INS protein co-treated with Dexamethasone co-treated with 1-Methyl-3-isobutylxanthine co-treated with Indomethacin co-treated with bisphenol F] results in increased expression of GHDC mRNA (PMID 28628672)
- [INS protein co-treated with Dexamethasone co-treated with 1-Methyl-3-isobutylxanthine co-treated with Indomethacin co-treated with bisphenol S] results in increased expression of GHDC mRNA (PMID 28628672)
- [INS protein co-treated with Dexamethasone co-treated with 1-Methyl-3-isobutylxanthine co-treated with Indomethacin] results in increased expression of GHR mRNA (PMID 28628672)
- [INS protein co-treated with Dexamethasone co-treated with 1-Methyl-3-isobutylxanthine co-treated with Indomethacin co-treated with bisphenol A] results in decreased expression of GINS2 mRNA (PMID 28628672)
- [INS protein co-treated with Dexamethasone co-treated with 1-Methyl-3-isobutylxanthine co-treated with Indomethacin co-treated with bisphenol S] results in increased expression of GK mRNA (PMID 28628672)
- [INS protein co-treated with Dexamethasone co-treated with 1-Methyl-3-isobutylxanthine co-treated with Indomethacin co-treated with bisphenol S] results in increased expression of GKAP1 mRNA (PMID 28628672)
- [INS protein co-treated with Dexamethasone co-treated with 1-Methyl-3-isobutylxanthine co-treated with Indomethacin co-treated with bisphenol A] results in increased expression of GLIPR1L2 mRNA (PMID 28628672)
- [INS protein co-treated with Dexamethasone co-treated with 1-Methyl-3-isobutylxanthine co-treated with Indomethacin co-treated with bisphenol F] results in increased expression of GLIPR1L2 mRNA (PMID 28628672)
- [INS protein co-treated with Dexamethasone co-treated with 1-Methyl-3-isobutylxanthine co-treated with Indomethacin co-treated with bisphenol S] results in increased expression of GLOD4 mRNA (PMID 28628672)
- [INS protein co-treated with Dexamethasone co-treated with 1-Methyl-3-isobutylxanthine co-treated with Indomethacin co-treated with bisphenol A] results in increased expression of GLP2R mRNA (PMID 28628672)
- [INS protein co-treated with Dexamethasone co-treated with 1-Methyl-3-isobutylxanthine co-treated with Indomethacin co-treated with bisphenol A] results in decreased expression of GLRXP3 mRNA (PMID 28628672)
- [INS protein co-treated with Dexamethasone co-treated with 1-Methyl-3-isobutylxanthine co-treated with Indomethacin] results in increased expression of GLUL mRNA (PMID 28628672)
- [INS protein co-treated with Dexamethasone co-treated with 1-Methyl-3-isobutylxanthine co-treated with Indomethacin co-treated with bisphenol S] results in decreased expression of GMPPB mRNA (PMID 28628672)
- [Dexamethasone co-treated with Genistein] results in increased expression of GMPR mRNA (PMID 25136773)
- [INS protein co-treated with Dexamethasone co-treated with 1-Methyl-3-isobutylxanthine co-treated with Indomethacin co-treated with bisphenol A] results in increased expression of GMPR2 mRNA (PMID 28628672)
- [INS protein co-treated with Dexamethasone co-treated with 1-Methyl-3-isobutylxanthine co-treated with Indomethacin co-treated with bisphenol F] results in decreased expression of GNA12 mRNA (PMID 28628672)
- [INS protein co-treated with Dexamethasone co-treated with 1-Methyl-3-isobutylxanthine co-treated with Indomethacin co-treated with bisphenol S] results in decreased expression of GNB1L mRNA (PMID 28628672)
- [INS protein co-treated with Dexamethasone co-treated with 1-Methyl-3-isobutylxanthine co-treated with Indomethacin co-treated with bisphenol A] results in decreased expression of GNG11 mRNA (PMID 28628672)
- [INS protein co-treated with Dexamethasone co-treated with 1-Methyl-3-isobutylxanthine co-treated with Indomethacin co-treated with bisphenol S] results in increased expression of GNG5 mRNA (PMID 28628672)
- [INS protein co-treated with Dexamethasone co-treated with 1-Methyl-3-isobutylxanthine co-treated with Indomethacin co-treated with bisphenol F] results in increased expression of GNL3L mRNA (PMID 28628672)
- [INS protein co-treated with Dexamethasone co-treated with 1-Methyl-3-isobutylxanthine co-treated with Indomethacin co-treated with bisphenol S] results in decreased expression of GNL3L mRNA (PMID 28628672)
- [INS protein co-treated with Dexamethasone co-treated with 1-Methyl-3-isobutylxanthine co-treated with Indomethacin co-treated with bisphenol F] results in decreased expression of GNPDA1 mRNA (PMID 28628672)
- [INS protein co-treated with Dexamethasone co-treated with 1-Methyl-3-isobutylxanthine co-treated with Indomethacin co-treated with bisphenol F] results in increased expression of GNPTAB mRNA (PMID 28628672)
- [INS protein co-treated with Dexamethasone co-treated with 1-Methyl-3-isobutylxanthine co-treated with Indomethacin co-treated with bisphenol S] results in decreased expression of GOLGA2P2Y mRNA (PMID 28628672)
- [INS protein co-treated with Dexamethasone co-treated with 1-Methyl-3-isobutylxanthine co-treated with Indomethacin co-treated with bisphenol F] results in decreased expression of GOLGA2P5 mRNA (PMID 28628672)
- [INS protein co-treated with Dexamethasone co-treated with 1-Methyl-3-isobutylxanthine co-treated with Indomethacin co-treated with bisphenol S] results in decreased expression of GOLGA2P5 mRNA (PMID 28628672)
- [INS protein co-treated with Dexamethasone co-treated with 1-Methyl-3-isobutylxanthine co-treated with Indomethacin co-treated with bisphenol A] results in decreased expression of GOLGA6L5P mRNA (PMID 28628672)
- [INS protein co-treated with Dexamethasone co-treated with 1-Methyl-3-isobutylxanthine co-treated with Indomethacin co-treated with bisphenol F] results in decreased expression of GOLGA6L5P mRNA (PMID 28628672)
- [INS protein co-treated with Dexamethasone co-treated with 1-Methyl-3-isobutylxanthine co-treated with Indomethacin co-treated with bisphenol S] results in decreased expression of GOLGA6L5P mRNA (PMID 28628672)
- [INS protein co-treated with Dexamethasone co-treated with 1-Methyl-3-isobutylxanthine co-treated with Indomethacin co-treated with bisphenol A] results in decreased expression of GOLGA6L9 mRNA (PMID 28628672)
- [INS protein co-treated with Dexamethasone co-treated with 1-Methyl-3-isobutylxanthine co-treated with Indomethacin co-treated with bisphenol F] results in decreased expression of GOLGA6L9 mRNA (PMID 28628672)
- [INS protein co-treated with Dexamethasone co-treated with 1-Methyl-3-isobutylxanthine co-treated with Indomethacin co-treated with bisphenol S] results in decreased expression of GOLGA6L9 mRNA (PMID 28628672)
- [INS protein co-treated with Dexamethasone co-treated with 1-Methyl-3-isobutylxanthine co-treated with Indomethacin co-treated with bisphenol A] results in increased expression of GOLGA7 mRNA (PMID 28628672)
- [INS protein co-treated with Dexamethasone co-treated with 1-Methyl-3-isobutylxanthine co-treated with Indomethacin co-treated with bisphenol A] results in decreased expression of GOLGA8A mRNA (PMID 28628672)
- [INS protein co-treated with Dexamethasone co-treated with 1-Methyl-3-isobutylxanthine co-treated with Indomethacin co-treated with bisphenol F] results in decreased expression of GOLGA8A mRNA (PMID 28628672)
- [INS protein co-treated with Dexamethasone co-treated with 1-Methyl-3-isobutylxanthine co-treated with Indomethacin co-treated with bisphenol S] results in decreased expression of GOLGA8EP mRNA (PMID 28628672)
- [INS protein co-treated with Dexamethasone co-treated with 1-Methyl-3-isobutylxanthine co-treated with Indomethacin co-treated with bisphenol S] results in decreased expression of GOLGA8IP mRNA (PMID 28628672)
- [INS protein co-treated with Dexamethasone co-treated with 1-Methyl-3-isobutylxanthine co-treated with Indomethacin co-treated with bisphenol F] results in increased expression of GOLIM4 mRNA (PMID 28628672)
- [INS protein co-treated with Dexamethasone co-treated with 1-Methyl-3-isobutylxanthine co-treated with Indomethacin co-treated with bisphenol F] results in decreased expression of GOLM1 mRNA (PMID 28628672)
- [INS protein co-treated with Dexamethasone co-treated with 1-Methyl-3-isobutylxanthine co-treated with Indomethacin co-treated with bisphenol F] results in increased expression of GOLPH3L mRNA (PMID 28628672)
- [INS protein co-treated with Dexamethasone co-treated with 1-Methyl-3-isobutylxanthine co-treated with Indomethacin co-treated with bisphenol F] results in decreased expression of GORASP1 mRNA (PMID 28628672)
- [INS protein co-treated with Dexamethasone co-treated with 1-Methyl-3-isobutylxanthine co-treated with Indomethacin co-treated with bisphenol A] results in decreased expression of GOT1 mRNA (PMID 28628672)
- [INS protein co-treated with Dexamethasone co-treated with 1-Methyl-3-isobutylxanthine co-treated with Indomethacin co-treated with bisphenol A] results in decreased expression of GPALPP1 mRNA (PMID 28628672)
- [INS protein co-treated with Dexamethasone co-treated with 1-Methyl-3-isobutylxanthine co-treated with Indomethacin co-treated with bisphenol S] results in decreased expression of GPALPP1 mRNA (PMID 28628672)
- [INS protein co-treated with Dexamethasone co-treated with 1-Methyl-3-isobutylxanthine co-treated with Indomethacin] results in increased expression of GPAM mRNA (PMID 28628672)
- [INS protein co-treated with Dexamethasone co-treated with 1-Methyl-3-isobutylxanthine co-treated with Indomethacin co-treated with bisphenol F] results in increased expression of GPAT4 mRNA (PMID 28628672)
- [INS protein co-treated with Dexamethasone co-treated with 1-Methyl-3-isobutylxanthine co-treated with Indomethacin co-treated with bisphenol F] affects the expression of GPATCH11 mRNA (PMID 28628672)
- [INS protein co-treated with Dexamethasone co-treated with 1-Methyl-3-isobutylxanthine co-treated with Indomethacin co-treated with bisphenol S] results in decreased expression of GPATCH11 mRNA (PMID 28628672)
- [INS protein co-treated with Dexamethasone co-treated with 1-Methyl-3-isobutylxanthine co-treated with Indomethacin co-treated with bisphenol S] results in increased expression of GPATCH8 mRNA (PMID 28628672)
- [INS protein co-treated with Dexamethasone co-treated with 1-Methyl-3-isobutylxanthine co-treated with Indomethacin co-treated with bisphenol A] results in increased expression of GPBAR1 mRNA (PMID 28628672)
- [INS protein co-treated with Dexamethasone co-treated with 1-Methyl-3-isobutylxanthine co-treated with Indomethacin co-treated with bisphenol F] results in increased expression of GPBAR1 mRNA (PMID 28628672)
- [INS protein co-treated with Dexamethasone co-treated with 1-Methyl-3-isobutylxanthine co-treated with Indomethacin] results in increased expression of GPBAR1 mRNA (PMID 28628672)
- [INS protein co-treated with Dexamethasone co-treated with 1-Methyl-3-isobutylxanthine co-treated with Indomethacin co-treated with bisphenol A] results in decreased expression of GPCPD1 mRNA (PMID 28628672)
- [INS protein co-treated with Dexamethasone co-treated with 1-Methyl-3-isobutylxanthine co-treated with Indomethacin] results in increased expression of GPD1 mRNA (PMID 28628672)
- [INS protein co-treated with Dexamethasone co-treated with 1-Methyl-3-isobutylxanthine co-treated with Indomethacin co-treated with bisphenol A] results in increased expression of GPD1L mRNA (PMID 28628672)
- [INS protein co-treated with Dexamethasone co-treated with 1-Methyl-3-isobutylxanthine co-treated with Indomethacin co-treated with bisphenol F] results in increased expression of GPD1L mRNA (PMID 28628672)
- [INS protein co-treated with Dexamethasone co-treated with 1-Methyl-3-isobutylxanthine co-treated with Indomethacin] results in increased expression of GPM6B mRNA (PMID 28628672)
- [INS protein co-treated with Dexamethasone co-treated with 1-Methyl-3-isobutylxanthine co-treated with Indomethacin co-treated with bisphenol S] results in increased expression of GPNMB mRNA (PMID 28628672)
- [INS protein co-treated with Dexamethasone co-treated with 1-Methyl-3-isobutylxanthine co-treated with Indomethacin co-treated with bisphenol F] results in increased expression of GPR108 mRNA (PMID 28628672)
- [INS protein co-treated with Dexamethasone co-treated with 1-Methyl-3-isobutylxanthine co-treated with Indomethacin co-treated with bisphenol A] results in decreased expression of GPR135 mRNA (PMID 28628672)
- [INS protein co-treated with Dexamethasone co-treated with 1-Methyl-3-isobutylxanthine co-treated with Indomethacin co-treated with bisphenol F] results in decreased expression of GPR135 mRNA (PMID 28628672)
- [INS protein co-treated with Dexamethasone co-treated with 1-Methyl-3-isobutylxanthine co-treated with Indomethacin co-treated with bisphenol S] results in decreased expression of GPR135 mRNA (PMID 28628672)
- [INS protein co-treated with Dexamethasone co-treated with 1-Methyl-3-isobutylxanthine co-treated with Indomethacin co-treated with bisphenol A] results in increased expression of GPR155 mRNA (PMID 28628672)
- [INS protein co-treated with Dexamethasone co-treated with 1-Methyl-3-isobutylxanthine co-treated with Indomethacin co-treated with bisphenol A] results in decreased expression of GPR32 mRNA (PMID 28628672)
- [INS protein co-treated with Dexamethasone co-treated with 1-Methyl-3-isobutylxanthine co-treated with Indomethacin co-treated with bisphenol A] results in increased expression of GPRC5D mRNA (PMID 28628672)
- [INS protein co-treated with Dexamethasone co-treated with 1-Methyl-3-isobutylxanthine co-treated with Indomethacin co-treated with bisphenol A] results in increased expression of GPX3 mRNA (PMID 28628672)
- [INS protein co-treated with Dexamethasone co-treated with 1-Methyl-3-isobutylxanthine co-treated with Indomethacin co-treated with bisphenol F] results in increased expression of GPX3 mRNA (PMID 28628672)
- [INS protein co-treated with Dexamethasone co-treated with 1-Methyl-3-isobutylxanthine co-treated with Indomethacin] results in increased expression of GPX3 mRNA (PMID 28628672)
- [INS protein co-treated with Dexamethasone co-treated with 1-Methyl-3-isobutylxanthine co-treated with Indomethacin co-treated with bisphenol F] results in increased expression of GRAMD2B mRNA (PMID 28628672)
- [INS protein co-treated with Dexamethasone co-treated with 1-Methyl-3-isobutylxanthine co-treated with Indomethacin co-treated with bisphenol A] results in increased expression of GRB14 mRNA (PMID 28628672)
- [INS protein co-treated with Dexamethasone co-treated with 1-Methyl-3-isobutylxanthine co-treated with Indomethacin] results in decreased expression of GREM1 mRNA (PMID 28628672)
- [INS protein co-treated with Dexamethasone co-treated with 1-Methyl-3-isobutylxanthine co-treated with Indomethacin] results in decreased expression of GREM2 mRNA (PMID 28628672)
- [INS protein co-treated with Dexamethasone co-treated with 1-Methyl-3-isobutylxanthine co-treated with Indomethacin co-treated with bisphenol F] results in increased expression of GRINA mRNA (PMID 28628672)
- [INS protein co-treated with Dexamethasone co-treated with 1-Methyl-3-isobutylxanthine co-treated with Indomethacin co-treated with bisphenol A] results in decreased expression of GRIPAP1 mRNA (PMID 28628672)
- [INS protein co-treated with Dexamethasone co-treated with 1-Methyl-3-isobutylxanthine co-treated with Indomethacin co-treated with bisphenol A] results in increased expression of GRK5 mRNA (PMID 28628672)
- [INS protein co-treated with Dexamethasone co-treated with 1-Methyl-3-isobutylxanthine co-treated with Indomethacin co-treated with bisphenol F] results in increased expression of GRK5 mRNA (PMID 28628672)
- [INS protein co-treated with Dexamethasone co-treated with 1-Methyl-3-isobutylxanthine co-treated with Indomethacin co-treated with bisphenol S] results in increased expression of GRK5 mRNA (PMID 28628672)
- GRN protein results in decreased susceptibility to Dexamethasone (PMID 16397023)
- [INS protein co-treated with Dexamethasone co-treated with 1-Methyl-3-isobutylxanthine co-treated with Indomethacin co-treated with bisphenol F] results in increased expression of GSK3A mRNA (PMID 28628672)
- [INS protein co-treated with Dexamethasone co-treated with 1-Methyl-3-isobutylxanthine co-treated with Indomethacin co-treated with bisphenol A] results in increased expression of GSN mRNA (PMID 28628672)
- [INS protein co-treated with Dexamethasone co-treated with 1-Methyl-3-isobutylxanthine co-treated with Indomethacin co-treated with bisphenol F] results in decreased expression of GSPT1 mRNA (PMID 28628672)
- [INS protein co-treated with Dexamethasone co-treated with 1-Methyl-3-isobutylxanthine co-treated with Indomethacin co-treated with bisphenol F] results in increased expression of GSR mRNA (PMID 28628672)
- Dactinomycin inhibits the reaction [Dexamethasone results in increased expression of GSTA1 mRNA] (PMID 28483492)
- Dexamethasone promotes the reaction [NR3C1 protein binds to GSTA1 promoter] (PMID 28483492)
- [INS protein co-treated with Dexamethasone co-treated with 1-Methyl-3-isobutylxanthine co-treated with Indomethacin co-treated with bisphenol F] results in decreased expression of GSTA2 mRNA (PMID 28628672)
- GSTM1 protein results in decreased susceptibility to Dexamethasone (PMID 20067466)
- [INS protein co-treated with Dexamethasone co-treated with 1-Methyl-3-isobutylxanthine co-treated with Indomethacin co-treated with bisphenol F] results in increased expression of GSTM3 mRNA (PMID 28628672)
- [INS protein co-treated with Dexamethasone co-treated with 1-Methyl-3-isobutylxanthine co-treated with Indomethacin co-treated with bisphenol A] results in decreased expression of GSTO1 mRNA (PMID 28628672)
- [INS protein co-treated with Dexamethasone co-treated with 1-Methyl-3-isobutylxanthine co-treated with Indomethacin co-treated with bisphenol A] results in increased expression of GTF2A1 mRNA (PMID 28628672)
- [INS protein co-treated with Dexamethasone co-treated with 1-Methyl-3-isobutylxanthine co-treated with Indomethacin co-treated with bisphenol F] results in increased expression of GTF2E1 mRNA (PMID 28628672)
- [INS protein co-treated with Dexamethasone co-treated with 1-Methyl-3-isobutylxanthine co-treated with Indomethacin co-treated with bisphenol A] results in increased expression of GTF2H4 mRNA (PMID 28628672)
- [INS protein co-treated with Dexamethasone co-treated with 1-Methyl-3-isobutylxanthine co-treated with Indomethacin co-treated with bisphenol A] results in increased expression of GTF2IRD2 mRNA (PMID 28628672)
- [INS protein co-treated with Dexamethasone co-treated with 1-Methyl-3-isobutylxanthine co-treated with Indomethacin co-treated with bisphenol F] results in increased expression of GTF2IRD2 mRNA (PMID 28628672)
- [INS protein co-treated with Dexamethasone co-treated with 1-Methyl-3-isobutylxanthine co-treated with Indomethacin co-treated with bisphenol A] results in decreased expression of GTSE1 mRNA (PMID 28628672)
- [INS protein co-treated with Dexamethasone co-treated with 1-Methyl-3-isobutylxanthine co-treated with Indomethacin co-treated with bisphenol A] results in increased expression of GUCA2B mRNA (PMID 28628672)
- [INS protein co-treated with Dexamethasone co-treated with 1-Methyl-3-isobutylxanthine co-treated with Indomethacin co-treated with bisphenol S] results in increased expression of GUCA2B mRNA (PMID 28628672)
- [INS protein co-treated with Dexamethasone co-treated with 1-Methyl-3-isobutylxanthine co-treated with Indomethacin co-treated with bisphenol A] results in increased expression of GUCD1 mRNA (PMID 28628672)
- [INS protein co-treated with Dexamethasone co-treated with 1-Methyl-3-isobutylxanthine co-treated with Indomethacin co-treated with bisphenol F] results in increased expression of GUCD1 mRNA (PMID 28628672)
- [INS protein co-treated with Dexamethasone co-treated with 1-Methyl-3-isobutylxanthine co-treated with Indomethacin co-treated with bisphenol S] results in increased expression of GUCD1 mRNA (PMID 28628672)
- [INS protein co-treated with Dexamethasone co-treated with 1-Methyl-3-isobutylxanthine co-treated with Indomethacin co-treated with bisphenol A] results in increased expression of GUSB mRNA (PMID 28628672)
- [INS protein co-treated with Dexamethasone co-treated with 1-Methyl-3-isobutylxanthine co-treated with Indomethacin co-treated with bisphenol S] results in decreased expression of GUSBP11 mRNA (PMID 28628672)
- [INS protein co-treated with Dexamethasone co-treated with 1-Methyl-3-isobutylxanthine co-treated with Indomethacin co-treated with bisphenol S] results in decreased expression of GUSBP14 mRNA (PMID 28628672)
- [INS protein co-treated with Dexamethasone co-treated with 1-Methyl-3-isobutylxanthine co-treated with Indomethacin co-treated with bisphenol A] results in decreased expression of GUSBP2 mRNA (PMID 28628672)
- [INS protein co-treated with Dexamethasone co-treated with 1-Methyl-3-isobutylxanthine co-treated with Indomethacin co-treated with bisphenol F] results in decreased expression of GUSBP2 mRNA (PMID 28628672)
- [INS protein co-treated with Dexamethasone co-treated with 1-Methyl-3-isobutylxanthine co-treated with Indomethacin co-treated with bisphenol A] results in decreased expression of GUSBP4 mRNA (PMID 28628672)
- [INS protein co-treated with Dexamethasone co-treated with 1-Methyl-3-isobutylxanthine co-treated with Indomethacin co-treated with bisphenol F] results in decreased expression of GUSBP4 mRNA (PMID 28628672)
- [INS protein co-treated with Dexamethasone co-treated with 1-Methyl-3-isobutylxanthine co-treated with Indomethacin co-treated with bisphenol S] results in decreased expression of GUSBP4 mRNA (PMID 28628672)
- [INS protein co-treated with Dexamethasone co-treated with 1-Methyl-3-isobutylxanthine co-treated with Indomethacin co-treated with bisphenol S] results in decreased expression of GXYLT1 mRNA (PMID 28628672)
- [INS protein co-treated with Dexamethasone co-treated with 1-Methyl-3-isobutylxanthine co-treated with Indomethacin co-treated with bisphenol F] results in decreased expression of GYG1 mRNA (PMID 28628672)
- [INS protein co-treated with Dexamethasone co-treated with 1-Methyl-3-isobutylxanthine co-treated with Indomethacin] results in increased expression of GYG2 mRNA (PMID 28628672)
- [INS protein co-treated with Dexamethasone co-treated with 1-Methyl-3-isobutylxanthine co-treated with Indomethacin co-treated with bisphenol A] results in increased expression of H1-0 mRNA (PMID 28628672)
- [INS protein co-treated with Dexamethasone co-treated with 1-Methyl-3-isobutylxanthine co-treated with Indomethacin co-treated with bisphenol A] results in increased expression of H19 mRNA (PMID 28628672)
- [INS protein co-treated with Dexamethasone co-treated with 1-Methyl-3-isobutylxanthine co-treated with Indomethacin] results in increased expression of H19 mRNA (PMID 28628672)
- [INS protein co-treated with Dexamethasone co-treated with 1-Methyl-3-isobutylxanthine co-treated with Indomethacin co-treated with bisphenol F] results in decreased expression of H2AC1 mRNA (PMID 28628672)
